Protoheme biosynthesis in Pectobacterium atrosepticum (strain SCRI 1043 / ATCC BAA-672) (Erwinia carotovora subsp. atroseptica)

Class: Porphyrin-containing compound metabolism

Sub-pathway: protoheme from protoporphyrin-IX
Step 1 of 1: Ferrochelatase, gene hemH (ECA1181), UniProt Q6D7Z4, EC 4.98.1.1
  heme b + 2 H(+) = protoporphyrin IX + Fe(2+) [RHEA:22584]
  Location: Cytoplasm
  Evidence for the pathway: by sequence model
